Toll-like receptor (TLR) pathway
Cytokine and Chemokine Regulation of Sensory Neuron Function. Richard J. Miller, et al. Handb Exp Pharmacol. ;(194):417-449. PMC2746245, F2

The Toll-like receptor (TLR) pathway. TLR activation initiates the innate immune response, which is thought to lead to the detrimental cytokine cascade in chronic pain. Activation of TLR signaling proceeds via a family of adaptor proteins which includes the protein MyD88, the interleukin-1 receptor associated kinase, Toll interacting protein, and the adapter protein TRAF6. These proteins activate the kinase TAK1, which ultimately leads to the activation of signaling cascades including nuclear factor κB and mitogen activated protein kinase (MAPK) pathways. The activation of these pathways can then direct the synthesis of cytokines such as tumor necrosis factor α (TNF-α), interleukin-1β (IL-1β), and interleukin-6 (IL-6). Both TLRs and receptors for IL-1β have similar structures and share a cytoplasmic motif. Activation of both types of receptors recruits a scaffolding complex that leads to upregulation of the production of similar cytokines

Automatic matches of the figure's words to Homo sapiens gene names (unchecked): MYD88, TOLLIP, TRAF6, IL1B, TLR2, TLR3, TLR4, TLR5, TLR8, TLR7
